EC 2.1.1.95: tocopherol C-methyltransferase

Other names: tocopherol O-methyltransferase
Class: Transferases (EC 2.-.-.-) > Transferring one-carbon groups (EC 2.1.-.-) > Methyltransferases (EC 2.1.1.-)
Reaction catalysed:
- gamma-tocopherol + S-adenosyl-L-methionine = (+)-alpha-tocopherol + S-adenosyl-L-homocysteine + H(+)
- delta-tocopherol + S-adenosyl-L-methionine = beta-tocopherol + S-adenosyl-L-homocysteine + H(+)
- gamma-tocotrienol + S-adenosyl-L-methionine = alpha-tocotrienol + S-adenosyl-L-homocysteine + H(+)
- delta-tocotrienol + S-adenosyl-L-methionine = beta-tocotrienol + S-adenosyl-L-homocysteine + H(+)
Rhea reactions: gamma-tocopherol + S-adenosyl-L-methionine = (+)-alpha-tocopherol + S-adenosyl-L-homocysteine + H(+) (RHEA:24012); delta-tocopherol + S-adenosyl-L-methionine = beta-tocopherol + S-adenosyl-L-homocysteine + H(+) (RHEA:37991); delta-tocotrienol + S-adenosyl-L-methionine = beta-tocotrienol + S-adenosyl-L-homocysteine + H(+) (RHEA:38091); gamma-tocotrienol + S-adenosyl-L-methionine = alpha-tocotrienol + S-adenosyl-L-homocysteine + H(+) (RHEA:38095)
Comments:
- The enzymes from plants and photosynthetic bacteria have similar efficiency with the gamma and delta isomers of tocopherols and tocotrienols.
Pathways recorded on its proteins:
- Cofactor biosynthesis; tocopherol biosynthesis (2)

Swiss-Prot proteins (2 in 2 organisms):
- Arabidopsis thaliana (Mouse-ear cress): VTE4 (Q9ZSK1)
- Oryza sativa subsp. japonica (Rice): VTE4 (Q6ZIK0)
